The Amino Acid/Auxin Permease (AAAP) Family (TC 2.A.18)

Transporter Classification Database family. Class 2: Electrochemical Potential-driven Transporters; subclass 2.A: Porters (uniporters, symporters, antiporters). Superfamily: APC Superfamily.

The AAAP family includes hundreds of proteins from plants, animals, yeast and fungi. Individual permeases of the AAAP family transport auxin (indole-3-acetic acid), a single amino acid or multiple amino acids. Some of these permeases exhibit very broad specificities transporting all twenty amino acids naturally found in proteins. Some also transport D-amino acids. There are 7 AAAP paralogues in Saccharomyces cerevisiae, at least 9 in Arabidopsis thaliana and at least 5 in Caenorhabditis elegans. Six AAPs in A. thaliana transport neutral and charged amino acids with varying specificities and affinities (Fischer et al., 2002). All transport neutral amino acids and some acidic amino acids, always with just one proton. AAP3 and AAP5 are the only ones transporting basic amino acids, and only AAP6 transports aspartate (Fischer et al., 2002). The analysis of genes encoding AAPs in apple has been reported (Feng et al. 2022).

AAAP family proteins, all from eukaryotes, vary from 376 to 713 amino acyl residues in length, but most are of 400-500 residues. Most of the size variation occurs as a result of the presence of long N-terminal hydrophilic extensions in some of the proteins. Some of the yeast proteins are particularly long. Variation in the loops and the C-termini also occurs. These proteins exhibit 11 (or 10) putative transmembrane α-helical spanners (TMSs). One homologue, AAP1 of A. thaliana (TC #2.A.18.2.1), has 11 established TMSs (Chang and Bush, 1997). Members of the family have been tabulated (sometimes with functions) for foxtail millet (Setaria italica) (Yang et al. 2021). Extranuclear auxin signaling as well as intronuclear auxin signaling has been documented (Pérez-Henríquez and Yang 2023).

Among animal AAAP family members are numerous growth regulating System A and System N isoforms, each exhibiting distinctive tissue and subcellular localizations. The different isoforms also exhibit different relative affinities for the amino acid substrates. Some catalyze H+ antiport and can function bidirectionally. Since Systems A are electrogenic although Systems N are not, the amino acid:cation stoichiometries may differ (Chaudhry et al., 2001, 2002; Varoqui et al., 2000).

Six auxin/amino acid permeases (AAAPs) from Arabidopsis mediate transport of a wide spectrum of amino acids (Fischer et al., 2002). AAAPs are distantly related to plasma membrane amino acid transport systems N and A and to vesicular transporters such as VGAT from mammals. Although capable of recognizing and transporting a wide spectrum of amino acids, individual AAAPs differ with respect to specificity. Apparent substrate affinities are influenced by structure and net charge and vary by three orders of magnitude (Fischer et al., 2002). AAAPs mediate cotransport of neutral amino acids with one proton, and uncharged forms of acidic and basic amino acids are cotransported with one proton. Since all AAAPs are differentially expressed, different tissues may be supplied with a different spectrum of amino acids.

Amino acids increase the activity of the microenvironmental sensor mechanistic Target of Rapamycin Complex 1 (mTORC1) to promote cellular growth and anabolic processes. They can be brought into cells by the closely related Proton-assisted Amino acid Transporter (PAT or SLC36) subfamily, and the Sodium-coupled Neutral Amino acid Transporter (SNAT or SLC38) subfamily, both members of the AAAP family. Members of both families can act as amino acid-stimulated receptors, or so-called 'transceptors,' connecting amino acids to mTORC1 activation (Fan and Goberdhan 2018). PATs and SNATs at the surfaces of multiple intracellular compartments are linked to the recruitment and activation of different pools of mTORC1. Late endosomes and lysosomes are mTORC1 regulatory hubs, but a Golgi-localized PAT is also required for mTORC1 activation. PATs and SNATs can also traffic between the cell surface and intracellular compartments, with regulation of this movement providing a means of controlling their mTORC1 regulatory activity (Fan and Goberdhan 2018).

The generalized transport reaction catalyzed by the proteins of the AAAP family is:

Substrate (out) + nH+ (out) → Substrate (in) + nH+ (in)